Regulon: CggR regulon
Organism: Lactobacillus casei ATCC 334
Source: RegPrecise 3
Regulator type: Transcription factor
Regulation mode: repressor
Size: 5 genes in 1 operons
Method: comparative genomics reconstruction; positions are relative to the first gene's start codon
Biological process: Glycolysis
Effector: Fructose-1,6-bisphosphate
Regulator family: SorC
Regulator locus tag: LSEI_0966
Regulog: CggR - Lactobacillaceae

Regulated operons:
- cggR-gap-pgk-tpiA-enoA1. Site: TGCATACTGAACTTGCGTGGCTCAAAGCGATCGCGCC at 1 (score 7.6). Genes: cggR (LSEI_0966): Transcriptional regulator of central glycolytic gene, SorC family; gap (LSEI_0967): NAD-dependent glyceraldehyde-3-phosphate dehydrogenase (EC 1.2.1.12); pgk (LSEI_0968): Phosphoglycerate kinase (EC 2.7.2.3); tpiA (LSEI_0969): Triosephosphate isomerase (EC 5.3.1.1); enoA1 (LSEI_0970): Enolase (EC 4.2.1.11).
